Pathway figure: Fructose metabolic pathway in L
Paper: Regulation of Dual Glycolytic Pathways for Fructose Metabolism in Heterofermentative Lactobacillus panis PM1. Tae Sun Kang, et al. Appl Environ Microbiol. 2013 Dec;79(24):7818-7826. PMC3837791, F7

Caption: Schematic diagram of the fructose metabolic pathway in L. panis PM1. Dashed line, the absence of enzyme activity in L. panis PM1. Abbreviations, ADH, alcohol dehydrogenase; AK, acetate kinase; ALDH, acetaldehyde dehydrogenase; CoA, coenzyme A; EDH, erythritol dehydrogenase; ENO, enolase; EPT, erythrose 4-phosphate phosphotransferase; FBA, fructose 1,6-diphosphate aldolase; FK, fructokinase; GAPDH, glyceraldehyde 3-phosphate dehydrogenase; G6PDH, glucose 6-phosphate dehydrogenase; LDH, lactate dehydrogenase; PDH, pyruvate dehydrogenase; PFK, 6-phosphofructokinase; PGDH, 6-phosphogluconate dehydrogenase; PGI, glucose 6-phosphate isomerase; PGK, phosphoglycerate kinase; PGM, phosphoglyceromutase; PK, pyruvate kinase; PTA, phosphotransacetylase; RPE, ribulose 5-phosphate 3-epimerase; TPI, triosephosphate isomerase; and XFP, xylulose 5-phosphate phosphoketolase.
